Hexose metabolism: steps and enzymes across species

Class: Carbohydrate metabolism. Curated in 39 organisms.

Members:
- Hexokinase-2 (EC 2.7.1.1), 14 proteins: a D-hexose + ATP = a D-hexose 6-phosphate + ADP + H(+); D-fructose + ATP = D-fructose 6-phosphate + ADP + H(+); D-glucose + ATP = D-glucose 6-phosphate + ADP + H(+)
- Hexokinase-1 (EC 2.7.1.1), 13 proteins: a D-hexose + ATP = a D-hexose 6-phosphate + ADP + H(+); D-fructose + ATP = D-fructose 6-phosphate + ADP + H(+); D-glucose + ATP = D-glucose 6-phosphate + ADP + H(+)
- Aldose 1-epimerase (EC 5.1.3.3), 7 proteins: alpha-D-glucose = beta-D-glucose
- Hexokinase (EC 2.7.1.1), 7 proteins: a D-hexose + ATP = a D-hexose 6-phosphate + ADP + H(+); D-mannose + ATP = D-mannose 6-phosphate + ADP + H(+); D-fructose + ATP = D-fructose 6-phosphate + ADP + H(+); D-glucose + ATP = D-glucose 6-phosphate + ADP + H(+)
- Galactose mutarotase (EC 5.1.3.3), 6 proteins: alpha-D-galactose = beta-D-galactose; alpha-D-glucose = beta-D-glucose
- Hexokinase-3 (EC 2.7.1.1), 5 proteins: a D-hexose + ATP = a D-hexose 6-phosphate + ADP + H(+); D-fructose + ATP = D-fructose 6-phosphate + ADP + H(+); D-glucose + ATP = D-glucose 6-phosphate + ADP + H(+)
- Bifunctional protein GAL10 (EC 5.1.3.2, 5.1.3.3), 4 proteins: UDP-alpha-D-glucose = UDP-alpha-D-galactose; alpha-D-glucose = beta-D-glucose
- Hexokinase-4 (EC 2.7.1.1), 4 proteins: a D-hexose + ATP = a D-hexose 6-phosphate + ADP + H(+); D-fructose + ATP = D-fructose 6-phosphate + ADP + H(+); D-glucose + ATP = D-glucose 6-phosphate + ADP + H(+); D-mannose + ATP = D-mannose 6-phosphate + ADP + H(+)
- Hexokinase HKDC1 (EC 2.7.1.1), 2 proteins: a D-hexose + ATP = a D-hexose 6-phosphate + ADP + H(+); D-glucose + ATP = D-glucose 6-phosphate + ADP + H(+)
- Glucokinase-1 (EC 2.7.1.2, 2.7.1.1), 1 protein: D-glucose + ATP = D-glucose 6-phosphate + ADP + H(+); a D-hexose + ATP = a D-hexose 6-phosphate + ADP + H(+); D-mannose + ATP = D-mannose 6-phosphate + ADP + H(+)
- Bifunctional protein gal10 (EC 5.1.3.2, 5.1.3.3), 1 protein: UDP-alpha-D-glucose = UDP-alpha-D-galactose; alpha-D-glucose = beta-D-glucose
- Glucokinase-1 (EC 2.7.1.2), 1 protein: D-glucose + ATP = D-glucose 6-phosphate + ADP + H(+)
- Probable sulfoquinovose mutarotase (EC 5.1.3.43), 1 protein: 6-sulfo-alpha-D-quinovose = 6-sulfo-beta-D-quinovose
- Probable aldose 1-epimerase ARB_05372 (EC 5.1.3.3), 1 protein: alpha-D-glucose = beta-D-glucose
- Hexokinase-10 (EC 2.7.1.1), 1 protein: a D-hexose + ATP = a D-hexose 6-phosphate + ADP + H(+); D-fructose + ATP = D-fructose 6-phosphate + ADP + H(+); D-glucose + ATP = D-glucose 6-phosphate + ADP + H(+)
- Hexokinase-4, chloroplastic (EC 2.7.1.1), 1 protein: a D-hexose + ATP = a D-hexose 6-phosphate + ADP + H(+); D-fructose + ATP = D-fructose 6-phosphate + ADP + H(+); D-glucose + ATP = D-glucose 6-phosphate + ADP + H(+)
- Hexokinase-5 (EC 2.7.1.1), 1 protein: a D-hexose + ATP = a D-hexose 6-phosphate + ADP + H(+); D-fructose + ATP = D-fructose 6-phosphate + ADP + H(+); D-glucose + ATP = D-glucose 6-phosphate + ADP + H(+)
- Hexokinase-6 (EC 2.7.1.1), 1 protein: a D-hexose + ATP = a D-hexose 6-phosphate + ADP + H(+); D-fructose + ATP = D-fructose 6-phosphate + ADP + H(+); D-glucose + ATP = D-glucose 6-phosphate + ADP + H(+)
- Hexokinase-7 (EC 2.7.1.1), 1 protein: a D-hexose + ATP = a D-hexose 6-phosphate + ADP + H(+); D-fructose + ATP = D-fructose 6-phosphate + ADP + H(+); D-glucose + ATP = D-glucose 6-phosphate + ADP + H(+)
- Hexokinase-8 (EC 2.7.1.1), 1 protein: a D-hexose + ATP = a D-hexose 6-phosphate + ADP + H(+); D-fructose + ATP = D-fructose 6-phosphate + ADP + H(+); D-glucose + ATP = D-glucose 6-phosphate + ADP + H(+)
- Hexokinase-9 (EC 2.7.1.1), 1 protein: a D-hexose + ATP = a D-hexose 6-phosphate + ADP + H(+); D-fructose + ATP = D-fructose 6-phosphate + ADP + H(+); D-glucose + ATP = D-glucose 6-phosphate + ADP + H(+)
- Hexokinase-like 1 protein (EC 2.7.1.1), 1 protein: a D-hexose + ATP = a D-hexose 6-phosphate + ADP + H(+); D-fructose + ATP = D-fructose 6-phosphate + ADP + H(+); D-glucose + ATP = D-glucose 6-phosphate + ADP + H(+)
- Probable hexokinase-like 2 protein (EC 2.7.1.1), 1 protein: a D-hexose + ATP = a D-hexose 6-phosphate + ADP + H(+); D-fructose + ATP = D-fructose 6-phosphate + ADP + H(+); D-glucose + ATP = D-glucose 6-phosphate + ADP + H(+)
- N-acetylglucosamine kinase 1 (EC 2.7.1.59, 2.7.1.1), 1 protein: N-acetyl-D-glucosamine + ATP = N-acetyl-D-glucosamine 6-phosphate + ADP + H(+); D-mannose + ATP = D-mannose 6-phosphate + ADP + H(+); D-glucose + ATP = D-glucose 6-phosphate + ADP + H(+); D-glucosamine + ATP = D-glucosamine 6-phosphate + ADP + H(+)
- Hexokinase-2, chloroplastic (EC 2.7.1.1), 1 protein: a D-hexose + ATP = a D-hexose 6-phosphate + ADP + H(+); D-fructose + ATP = D-fructose 6-phosphate + ADP + H(+); D-glucose + ATP = D-glucose 6-phosphate + ADP + H(+)
- Glucokinase (EC 2.7.1.2, 2.7.1.1), 1 protein: D-glucose + ATP = D-glucose 6-phosphate + ADP + H(+); a D-hexose + ATP = a D-hexose 6-phosphate + ADP + H(+); D-mannose + ATP = D-mannose 6-phosphate + ADP + H(+); D-glucosamine + ATP = D-glucosamine 6-phosphate + ADP + H(+)
- Maltose epimerase (EC 5.1.3.21), 1 protein: alpha-maltose = beta-maltose
- Sulfoquinovose mutarotase (EC 5.1.3.43), 1 protein: 6-sulfo-alpha-D-quinovose = 6-sulfo-beta-D-quinovose; alpha-D-glucose = beta-D-glucose
